# PPP1CC-PNUTS-TOX4-WDR82 complex

Organism: Homo sapiens
Source: CORUM
Cell line: HEK293 cells
Purification: cosedimentation through density gradient
Reference: PMID 20516061

These data reveal that mammalian Wdr82 functions in a variety of cellular processes and reveal a potential role of the PTW/PP1 phosphatase complex in the regulation of chromatin structure during the transition from mitosis into interphase. (PMID:20516061)

Subunits (4):
- WDR82 (WD repeat domain 82): WD repeat-containing protein 82
- TOX4 (TOX high mobility group box family member 4): TOX high mobility group box family member 4
- PPP1CC (protein phosphatase 1 catalytic subunit gamma): Serine/threonine-protein phosphatase PP1-gamma catalytic subunit
- PPP1R10 (protein phosphatase 1 regulatory subunit 10): Serine/threonine-protein phosphatase 1 regulatory subunit 10

Functions: regulation of chromatin organization
